Curated chemical-gene interactions, Comparative Toxicogenomics Database (part 2 of 3)
Organism: Rattus norvegicus

- acetovanillone promotes the reaction [the compound inhibits the reaction [Mitogens results in increased expression of NOX1 mRNA]] (PMID 29760339)
- the compound inhibits the reaction [Mitogens results in increased expression of NOX1 mRNA] (PMID 29760339)
- the compound promotes the reaction [acetovanillone inhibits the reaction [Mitogens results in increased expression of NOX1 mRNA]] (PMID 29760339)
- acetovanillone promotes the reaction [the compound inhibits the reaction [Mitogens results in increased expression of NOX4 mRNA]] (PMID 29760339)
- the compound inhibits the reaction [[colistinmethanesulfonic acid results in increased abundance of Colistin] which results in increased expression of NOX4 mRNA] (PMID 33111558)
- the compound inhibits the reaction [Mitogens results in increased expression of NOX4 mRNA] (PMID 29760339)
- the compound promotes the reaction [acetovanillone inhibits the reaction [Mitogens results in increased expression of NOX4 mRNA]] (PMID 29760339)
- [Diethylnitrosamine co-treated with Thioacetamide co-treated with the compound] results in increased expression of NQO1 mRNA (PMID 23830814)
- the compound inhibits the reaction [Propylthiouracil results in increased expression of NQO1 mRNA] (PMID 31068541)
- the compound inhibits the reaction [Propylthiouracil results in increased expression of OTX2 mRNA] (PMID 31068541)
- the compound inhibits the reaction [Thioacetamide results in increased expression of PCNA protein] (PMID 21251946)
- the compound inhibits the reaction [Dietary Fats results in decreased expression of PPARA mRNA] (PMID 22464149)
- [the compound co-treated with Dietary Fats] results in increased expression of PPARG mRNA (PMID 22464149)
- the compound inhibits the reaction [Dietary Fats results in decreased expression of PPARGC1A mRNA] (PMID 22464149)
- the compound inhibits the reaction [Dietary Fats results in decreased expression of PPARGC1B mRNA] (PMID 22464149)
- [the compound results in increased expression of [SIRT1 protein co-treated with SIRT3 protein]] which results in decreased acetylation of PPARGC1B protein (PMID 22327056)
- the compound inhibits the reaction [amyloid beta-protein (25-35) results in increased expression of PSEN1 protein] (PMID 34133789)
- [Cyclosporine co-treated with the compound] promotes the reaction [Acetic Acid results in increased expression of PTGS2 mRNA] (PMID 26276312)
- Cyclosporine inhibits the reaction [the compound inhibits the reaction [Acetic Acid results in increased expression of PTGS2 mRNA]] (PMID 26276312)
- the compound inhibits the reaction [Acetic Acid results in increased expression of PTGS2 mRNA] (PMID 26276312)
- the compound inhibits the reaction [Carrageenan results in increased expression of PTGS2 mRNA] (PMID 19735303)
- the compound inhibits the reaction [Cyclosporine inhibits the reaction [Acetic Acid results in increased expression of PTGS2 mRNA]] (PMID 26276312)
- the compound inhibits the reaction [[Diethylnitrosamine co-treated with Thioacetamide] results in increased expression of PTGS2 mRNA] (PMID 23830814)
- the compound inhibits the reaction [amyloid beta-protein (25-35) results in increased expression of RELA protein] (PMID 34133789)
- the compound inhibits the reaction [Carbon Tetrachloride results in increased expression of RELA mRNA] (PMID 29233029)
- [the compound co-treated with Propylthiouracil] results in increased expression of RELN mRNA (PMID 31068541)
- [Furosemide results in decreased activity of SLC12A2 protein] affects the reaction [the compound inhibits the reaction [Ammonia results in increased secretion of S100B protein]] (PMID 23880158)
- the compound inhibits the reaction [Ammonia results in increased secretion of S100B protein] (PMID 23880158)
- the compound inhibits the reaction [Thioacetamide results in increased expression of SERPINH1 mRNA] (PMID 24704557)
- the compound affects the reaction [Paraquat affects the expression of SFTPA1 mRNA] (PMID 25215149)
- the compound affects the reaction [Paraquat affects the expression of SFTPB mRNA] (PMID 25215149)
- the compound inhibits the reaction [Dietary Fats results in decreased expression of SIRT1 mRNA] (PMID 22327056)
- the compound inhibits the reaction [Dietary Fats results in decreased expression of SIRT3 mRNA] (PMID 22327056)
- [Furosemide results in decreased activity of SLC12A2 protein] promotes the reaction [the compound results in decreased activity of Ammonia] (PMID 23880158)
- the compound inhibits the reaction [methylmercuric chloride results in decreased expression of SLC1A1 protein] (PMID 32061141)
- the compound inhibits the reaction [methylmercuric chloride results in increased expression of SLC1A1 mRNA] (PMID 32061141)
- the compound inhibits the reaction [SLC5A6 results in increased transport of Biotin] (PMID 9516450)
- the compound inhibits the reaction [SLC5A6 results in increased transport of Pantothenic Acid] (PMID 9516450)
- the compound inhibits the reaction [methylmercuric chloride results in decreased expression of SLC7A11 protein] (PMID 32061141)
- the compound inhibits the reaction [methylmercuric chloride results in increased expression of SLC7A11 mRNA] (PMID 32061141)
- the compound inhibits the reaction [Glucose results in decreased expression of SOD1 protein] (PMID 37944786)
- the compound inhibits the reaction [sodium arsenite results in decreased activity of SOD1 protein] (PMID 15804455)
- the compound inhibits the reaction [Sodium Chloride, Dietary results in decreased expression of SOD1] (PMID 26518973)
- the compound inhibits the reaction [sodium arsenite results in decreased activity of SOD2 protein] (PMID 15804455)
- the compound inhibits the reaction [Streptozocin results in decreased activity of SOD2 protein] (PMID 19951573)
- the compound inhibits the reaction [Carbimazole results in decreased expression of SRD5A1 mRNA] (PMID 38342389)
- the compound inhibits the reaction [Dietary Fats results in increased expression of SREBF1 mRNA] (PMID 22464149)
- the compound inhibits the reaction [Tetrachlorodibenzodioxin results in decreased expression of STAR mRNA] (PMID 28070105)
- the compound inhibits the reaction [Carbon Tetrachloride results in increased expression of TGFA mRNA] (PMID 29233029)
- Cyclosporine inhibits the reaction [the compound promotes the reaction [Acetic Acid results in increased expression of TGFB1 mRNA]] (PMID 26276312)
- the compound inhibits the reaction [Mitogens results in increased expression of TGFB1 protein] (PMID 29760339)
- the compound inhibits the reaction [Streptozocin results in increased expression of TGFB1 mRNA] (PMID 15309289)
- the compound inhibits the reaction [Thioacetamide results in increased expression of TGFB1 mRNA] (PMID 21251946)
- the compound inhibits the reaction [Thioacetamide results in increased expression of TGFB1 protein] (PMID 24704557)
- the compound promotes the reaction [Acetic Acid results in increased expression of TGFB1 mRNA] (PMID 26276312)
- [Diethylnitrosamine co-treated with Thioacetamide co-treated with the compound] affects the expression of TGFB2 mRNA (PMID 23830814)
- [the compound co-treated with Propylthiouracil] results in increased expression of TGFB2 mRNA (PMID 31068541)
- acetovanillone promotes the reaction [the compound inhibits the reaction [Mitogens results in increased expression of TNF protein]] (PMID 29760339)
- Cyclosporine inhibits the reaction [the compound inhibits the reaction [Acetic Acid results in increased expression of TNF protein]] (PMID 26276312)
- [Diethylnitrosamine co-treated with Thioacetamide co-treated with the compound] affects the expression of TNF mRNA (PMID 23830814)
- the compound affects the reaction [Paraquat affects the expression of TNF protein] (PMID 25215149)
- the compound inhibits the reaction [Acetic Acid results in increased expression of TNF protein] (PMID 26276312)
- the compound inhibits the reaction [Carbon Tetrachloride results in increased expression of TNF mRNA] (PMID 29233029)
- the compound inhibits the reaction [High Fructose Corn Syrup results in increased expression of TNF protein] (PMID 25825413)
- the compound inhibits the reaction [Mitogens results in increased expression of TNF protein] (PMID 29760339)
- the compound inhibits the reaction [Streptozocin results in increased expression of TNF protein] (PMID 15309289)
- the compound promotes the reaction [acetovanillone inhibits the reaction [Mitogens results in increased expression of TNF protein]] (PMID 29760339)
- the compound inhibits the reaction [[Diethylnitrosamine co-treated with Thioacetamide] results in increased expression of TNFRSF10B mRNA] (PMID 23830814)
- [Diethylnitrosamine co-treated with Thioacetamide co-treated with the compound] results in decreased expression of TNFSF10 mRNA (PMID 23830814)
- the compound inhibits the reaction [Cisplatin results in increased expression of TNNI3 protein] (PMID 21034734)
- the compound inhibits the reaction [Methotrexate results in increased expression of TP53 protein] (PMID 19900424)
- [Diethylnitrosamine co-treated with Thioacetamide co-treated with the compound] results in increased expression of TXN1 mRNA (PMID 23830814)
- the compound inhibits the reaction [Propylthiouracil results in increased expression of TXN1 mRNA] (PMID 31068541)
- the compound inhibits the reaction [Mercuric Chloride results in decreased activity of TXNRD1 protein] (PMID 20810785)
- the compound inhibits the reaction [Dietary Fats results in decreased expression of UCP2 mRNA] (PMID 22327056, 22464149)
- Cyclosporine inhibits the reaction [the compound results in increased expression of VEGFA mRNA] (PMID 26276312)
- the compound inhibits the reaction [Cyclosporine results in increased expression of VEGFA mRNA] (PMID 26276312)
- the compound inhibits the reaction [Streptozocin results in decreased expression of VEGFA mRNA] (PMID 11596663)
- the compound inhibits the reaction [Valproic Acid results in increased activity of XDH protein] (PMID 32662911)

Effects on cell and tissue processes:
- the compound inhibits the reaction [cadmium acetate results in increased apoptotic chromosome condensation], in Cerebral Cortex (PMID 30605698)
- the compound inhibits the reaction [cadmium acetate results in increased apoptotic nuclear changes], in Cerebral Cortex, Neurons, Cells, Cultured (PMID 30605698)
- the compound inhibits the reaction [methylmercuric chloride results in increased apoptotic process], in Cerebral Cortex, Neurons (PMID 27298056)
- the compound inhibits the reaction [methylmercuric chloride results in increased apoptotic process], in Cerebral Cortex (PMID 32061141)
- the compound inhibits the reaction [Valproic Acid results in decreased aryldialkylphosphatase activity], in Brain (PMID 32662911)
- the compound inhibits the reaction [Hydrogen Peroxide results in increased autophagy], in Liver, Hepatocytes, Cell Line, Tumor (PMID 20307493)
- the compound results in decreased autophagy, in Liver, Hepatocytes, Cell Line, Tumor (PMID 20307493)
- FXN affects the reaction [the compound inhibits the reaction [Cisplatin results in decreased axon extension]], in Embryo, Mammalian, Ganglia, Spinal, Neurons, Cells, Cultured (PMID 18809400)
- FXN affects the reaction [the compound inhibits the reaction [Paclitaxel results in decreased axon extension]], in Embryo, Mammalian, Ganglia, Spinal, Neurons, Cells, Cultured (PMID 18809400)
- the compound inhibits the reaction [Cisplatin results in decreased axon extension], in Embryo, Mammalian, Ganglia, Spinal, Neurons, Cells, Cultured (PMID 18809400)
- the compound inhibits the reaction [Paclitaxel results in decreased axon extension], in Embryo, Mammalian, Ganglia, Spinal, Neurons, Cells, Cultured (PMID 18809400)
- the compound inhibits the reaction [methylmercuric chloride results in increased calcium-dependent cysteine-type endopeptidase activity], in Cerebral Cortex (PMID 32061141)
- the compound inhibits the reaction [Ivermectin results in increased cell death], in Epididymis, Spermatozoa (PMID 28880400)
- the compound promotes the reaction [ochratoxin A results in increased cell population proliferation], in Kidney Tubules, Cells (PMID 24120684)
- the compound inhibits the reaction [methylmercuric chloride affects cellular calcium ion homeostasis], in Cerebral Cortex (PMID 27298056)
- the compound inhibits the reaction [methylmercuric chloride affects cellular calcium ion homeostasis], in Cerebral Cortex, Intracellular Space (PMID 32061141)
- [acetovanillone results in increased susceptibility to the compound] inhibits the reaction [Mitogens results in decreased cholesterol homeostasis], in Liver (PMID 29760339)
- [acetovanillone results in increased susceptibility to the compound] inhibits the reaction [[Mitogens results in decreased cholesterol homeostasis] which results in increased abundance of Cholesterol], in Liver (PMID 29760339)
- the compound inhibits the reaction [Carbon Tetrachloride results in increased collagen fibril organization], in Liver (PMID 29233029)
- the compound inhibits the reaction [[methylmercuric chloride affects cysteine metabolic process] which results in decreased abundance of Cysteine], in Cerebral Cortex (PMID 32061141)
- [the compound co-treated with High Fructose Corn Syrup] affects detection of oxidative stress, in Heart (PMID 25825413)
- [[the compound co-treated with High Fructose Corn Syrup] affects detection of oxidative stress] which results in decreased abundance of Malondialdehyde, in Heart (PMID 25825413)
- the compound inhibits the reaction [[Cytarabine results in increased detection of oxidative stress] which results in decreased abundance of Glutathione], in Placenta (PMID 33225757)
- the compound inhibits the reaction [[Cytarabine results in increased detection of oxidative stress] which results in decreased abundance of Glutathione], in Fetus (PMID 33225757)
- the compound inhibits the reaction [[Cytarabine results in increased detection of oxidative stress] which results in decreased expression of CAT protein], in Placenta (PMID 33225757)
- the compound inhibits the reaction [[Cytarabine results in increased detection of oxidative stress] which results in decreased expression of CAT protein], in Fetus (PMID 33225757)
- the compound inhibits the reaction [[Cytarabine results in increased detection of oxidative stress] which results in increased abundance of Malondialdehyde], in Placenta (PMID 33225757)
- the compound inhibits the reaction [[Cytarabine results in increased detection of oxidative stress] which results in increased abundance of Malondialdehyde], in Fetus (PMID 33225757)
- the compound inhibits the reaction [[Streptozocin results in increased detection of oxidative stress] which results in increased abundance of Malondialdehyde], in Kidney (PMID 38602238)
- the compound inhibits the reaction [[Cytarabine affects developmental process] which affects limb development], in Fetus, Extremities (PMID 33225757)
- the compound inhibits the reaction [[Cytarabine affects developmental process] which affects limb development], in Fetus, Forelimb (PMID 33225757)
- the compound inhibits the reaction [[Cytarabine affects developmental process] which affects limb development], in Fetus, Hindlimb (PMID 33225757)
- the compound inhibits the reaction [[Cytarabine affects developmental process] which results in decreased ossification], in Fetus, Clavicle (PMID 33225757)
- the compound inhibits the reaction [[Cytarabine affects developmental process] which results in decreased ossification], in Fetus, Humerus (PMID 33225757)
- the compound inhibits the reaction [[Cytarabine affects developmental process] which results in decreased ossification], in Fetus, Radius (PMID 33225757)
- the compound inhibits the reaction [[Cytarabine affects developmental process] which results in decreased ossification], in Fetus, Ulna (PMID 33225757)
- the compound inhibits the reaction [[Cytarabine affects developmental process] which results in decreased ossification], in Fetus, Femur (PMID 33225757)
- the compound inhibits the reaction [[Cytarabine affects developmental process] which results in decreased ossification], in Fetus, Fibula (PMID 33225757)
- the compound inhibits the reaction [[Cytarabine affects developmental process] which results in decreased ossification], in Fetus, Tibia (PMID 33225757)
- the compound inhibits the reaction [[Cytarabine affects developmental process] which results in decreased ossification involved in bone maturation], in Fetus, Skull (PMID 33225757)
- the compound inhibits the reaction [[Cytarabine affects developmental process] which results in decreased ossification involved in bone maturation], in Fetus, Spine (PMID 33225757)
- the compound inhibits the reaction [[Cytarabine affects developmental process] which results in decreased ossification involved in bone maturation], in Fetus, Sternum (PMID 33225757)
- the compound inhibits the reaction [[Cytarabine affects developmental process] which results in decreased ossification involved in bone maturation], in Fetus, Rib Cage (PMID 33225757)
- the compound inhibits the reaction [[Cytarabine affects developmental process] which results in decreased ossification involved in bone maturation], in Fetus, Scapula (PMID 33225757)
- the compound inhibits the reaction [[Cytarabine affects developmental process] which results in decreased ossification involved in bone maturation], in Fetus, Pelvic Bones (PMID 33225757)
- the compound inhibits the reaction [[Cytarabine affects developmental process] which results in decreased ossification involved in bone maturation], in Fetus, Forelimb (PMID 33225757)
- the compound inhibits the reaction [[Cytarabine affects developmental process] which results in decreased ossification involved in bone maturation], in Fetus, Hindlimb (PMID 33225757)
- the compound inhibits the reaction [methylmercuric chloride results in decreased D-glutamyltransferase activity], in Cerebral Cortex (PMID 32061141)
- the compound inhibits the reaction [Carbimazole results in increased DNA catabolic process, endonucleolytic], in Epididymis, Spermatozoa (PMID 38342389)
- the compound inhibits the reaction [Dietary Fats results in increased electron transport chain], in Liver, Mitochondria (PMID 22464149)
- the compound affects energy homeostasis, in Liver, Mitochondria (PMID 22464149)
- [Isoproterenol affects fatty acid metabolic process] which results in decreased abundance of the compound, in Heart (PMID 32924446)
- [the compound co-treated with Propylthiouracil] affects feeding behavior (PMID 31068541)
- the compound inhibits the reaction [aroclor 1260 results in decreased flagellated sperm motility], in Testis (PMID 27581792)
- the compound inhibits the reaction [Cadmium results in decreased gap junction-mediated intercellular transport], in Hepatocytes, Cell Line (PMID 26165643)
- the compound inhibits the reaction [[Streptozocin affects glucose metabolic process] which results in increased abundance of Blood Glucose], in Blood (PMID 38602238)
- the compound inhibits the reaction [methylmercuric chloride results in decreased glutamate-cysteine ligase activity], in Cerebral Cortex (PMID 32061141)
- the compound inhibits the reaction [[methylmercuric chloride affects glutamine metabolic process] which results in decreased abundance of Glutamine], in Cerebral Cortex (PMID 32061141)
- the compound inhibits the reaction [[methylmercuric chloride affects glutamine metabolic process] which results in increased abundance of Glutamic Acid], in Cerebral Cortex (PMID 32061141)
- the compound inhibits the reaction [Ammonia results in decreased glutathione biosynthetic process], in Cerebellum, Neurons, Cells, Cultured (PMID 26003724)
- the compound inhibits the reaction [bisphenol A results in decreased glutathione biosynthetic process], in Testis, Mitochondria (PMID 22623521)
- the compound inhibits the reaction [Ivermectin results in decreased glutathione biosynthetic process], in Testis (PMID 28880400)
- the compound inhibits the reaction [Thioacetamide results in decreased glutathione biosynthetic process], in Liver (PMID 24704557)
- zinc protoporphyrin inhibits the reaction [the compound inhibits the reaction [Ammonia results in decreased glutathione biosynthetic process]], in Cerebellum, Neurons, Cells, Cultured (PMID 26003724)
- the compound inhibits the reaction [Acetic Acid results in increased glutathione metabolic process], in Colon (PMID 26276312)
- the compound inhibits the reaction [[Acetic Acid results in increased glutathione metabolic process] which results in decreased abundance of Glutathione], in Colon (PMID 26276312)
- the compound inhibits the reaction [aroclor 1260 affects glutathione metabolic process], in Testis (PMID 27581792)
- the compound inhibits the reaction [[aroclor 1260 affects glutathione metabolic process] which results in decreased abundance of Glutathione], in Testis (PMID 27581792)
- the compound inhibits the reaction [[Carbimazole affects glutathione metabolic process] which results in decreased abundance of Glutathione], in Epididymis (PMID 38342389)
- the compound inhibits the reaction [Dietary Fats affects glutathione metabolic process], in Liver (PMID 22327056)
- the compound inhibits the reaction [[methylmercuric chloride affects glutathione metabolic process] which results in decreased abundance of Glutathione], in Cerebral Cortex (PMID 32061141)
- the compound inhibits the reaction [Mitogens results in increased glutathione metabolic process], in Liver (PMID 29760339)
- the compound inhibits the reaction [[Mitogens results in increased glutathione metabolic process] which results in decreased abundance of Glutathione], in Liver (PMID 29760339)
- the compound inhibits the reaction [sodium arsenite affects glutathione metabolic process], in Testis (PMID 29214690)
- the compound inhibits the reaction [sodium arsenite affects glutathione metabolic process], in Epididymis (PMID 29214690)
- the compound inhibits the reaction [[sodium arsenite affects glutathione metabolic process] which results in decreased abundance of Glutathione], in Testis (PMID 29214690)
- the compound inhibits the reaction [[sodium arsenite affects glutathione metabolic process] which results in decreased abundance of Glutathione], in Epididymis (PMID 29214690)
- the compound inhibits the reaction [[sodium arsenite affects glutathione metabolic process] which results in decreased abundance of Glutathione], in Hippocampus (PMID 21158692)
- the compound inhibits the reaction [[Valproic Acid affects glutathione metabolic process] which results in decreased abundance of Glutathione], in Brain (PMID 32662911)
- the compound promotes the reaction [acetovanillone inhibits the reaction [Mitogens results in increased glutathione metabolic process]], in Liver (PMID 29760339)
- the compound promotes the reaction [acetovanillone inhibits the reaction [[Mitogens results in increased glutathione metabolic process] which results in decreased abundance of Glutathione]], in Liver (PMID 29760339)
- the compound results in increased glutathione metabolic process, in Liver (PMID 29760339)
- [the compound results in increased glutathione metabolic process] which results in decreased abundance of Glutathione, in Liver (PMID 29760339)
- [the compound co-treated with Valproic Acid] results in increased glutathione peroxidase activity, in Brain (PMID 32662911)

Compound: Thioctic Acid (MeSH D008063)
